Organism: Bacillus cereus (strain G9842)

Sub-pathway: malonyl-CoA from acetyl-CoA
Step 1 of 1: Acetyl-coenzyme A carboxylase carboxyl transferase subunit alpha, gene accA (BCG9842_B0527), UniProt B7IJZ9, EC 2.1.3.15
  N(6)-carboxybiotinyl-L-lysyl-[protein] + acetyl-CoA = N(6)-biotinyl-L-lysyl-[protein] + malonyl-CoA [RHEA:54728]
  Location: Cytoplasm
  Function: Component of the acetyl coenzyme A carboxylase (ACC) complex. First, biotin carboxylase catalyzes the carboxylation of biotin on its carrier protein (BCCP) and then the CO(2) group is transferred by the carboxyltransferase to acetyl-CoA to form malonyl-CoA.
  Evidence for the pathway: by sequence model
Step 1 of 1: Acetyl-coenzyme A carboxylase carboxyl transferase subunit beta, gene accD (BCG9842_B0526), UniProt B7IK00, EC 2.1.3.15
  N(6)-carboxybiotinyl-L-lysyl-[protein] + acetyl-CoA = N(6)-biotinyl-L-lysyl-[protein] + malonyl-CoA [RHEA:54728]
  Cofactors: Zn(2+)
  Location: Cytoplasm
  Function: Component of the acetyl coenzyme A carboxylase (ACC) complex. Biotin carboxylase (BC) catalyzes the carboxylation of biotin on its carrier protein (BCCP) and then the CO(2) group is transferred by the transcarboxylase to acetyl-CoA to form malonyl-CoA.
  Evidence for the pathway: by sequence model

Pathway: malonyl-CoA biosynthesis (lipid metabolism) in Bacillus cereus (strain G9842).
